# 4-hydroxybenzoate polyprenyltransferase
EC 2.5.1.39
Class: Transferases > Transferring alkyl or aryl groups, other than methyl groups > Transferring alkyl or aryl groups, other than methyl groups (only sub-subclass identified to date)
Systematic name: all-trans-polyprenyl-diphosphate:4-hydroxybenzoate polyprenyltransferase
Also called: nonaprenyl-4-hydroxybenzoate transferase; 4-hydroxybenzoate transferase; p-hydroxybenzoate dimethylallyltransferase; p-hydroxybenzoate polyprenyltransferase; p-hydroxybenzoic acid-polyprenyl transferase; p-hydroxybenzoic-polyprenyl transferase; 4-hydroxybenzoate nonaprenyltransferase; COQ2

## Reaction
* all-trans-polyprenyl diphosphate + 4-hydroxybenzoate = 4-hydroxy-3-(all-trans-polyprenyl)benzoate + diphosphate

## Reactions in KEGG
* all-trans-Polyprenyl diphosphate + 4-Hydroxybenzoate <=> 4-Hydroxy-3-polyprenylbenzoate + Diphosphate (R05000)
* all-trans-Octaprenyl diphosphate + 4-Hydroxybenzoate <=> 3-Octaprenyl-4-hydroxybenzoate + Diphosphate (R05615)
* all-trans-Hexaprenyl diphosphate + 4-Hydroxybenzoate <=> 3-Hexaprenyl-4-hydroxybenzoate + Diphosphate (R05616)
* all-trans-Nonaprenyl diphosphate + 4-Hydroxybenzoate <=> Diphosphate + 3-Nonaprenyl-4-hydroxybenzoate (R07273)

## Substrates
* all-trans-polyprenyl diphosphate; 4-hydroxybenzoate

## Products
* 4-hydroxy-3-all-trans-polyprenylbenzoate; diphosphate

## Pathways
* Ubiquinone and other terpenoid-quinone biosynthesis (map00130)
* Metabolic pathways (map01100)
* Biosynthesis of secondary metabolites (map01110)

## Comment
* This enzyme, involved in the biosynthesis of ubiquinone, attaches a polyprenyl side chain to a 4-hydroxybenzoate ring, producing the first ubiquinone intermediate that is membrane bound. The number of isoprenoid subunits in the side chain varies in different species. The enzyme does not have any specificity concerning the length of the polyprenyl tail, and accepts tails of various lengths with similar efficiency [2,4,5].

## Orthologs
* 4-hydroxybenzoate polyprenyltransferase (ubiA, K03179): E. coli ubiA
* 4-hydroxybenzoate polyprenyltransferase (COQ2, K06125): human COQ2; budding yeast COQ2; Arabidopsis PPT1

## History
* EC 2.5.1.39 created 1992, modified 2010

## References
* Kalen A et al. Nonaprenyl-4-hydroxybenzoate transferase, an enzyme involved in ubiquinone biosynthesis, in the endoplasmic reticulum-Golgi system of rat liver. J Biol Chem 265:1158-64 (1990) PMID:2295606
* Melzer M and Heide L. Characterization of polyprenyldiphosphate: 4-hydroxybenzoate polyprenyltransferase from Escherichia coli. Biochim Biophys Acta 1212:93-102 (1994) PMID:8155731
* Okada K et al. The AtPPT1 gene encoding 4-hydroxybenzoate polyprenyl diphosphate transferase in ubiquinone biosynthesis is required for embryo development in Arabidopsis thaliana. Plant Mol Biol 55:567-77 (2004) PMID:15604701
* Forsgren M et al. Isolation and functional expression of human COQ2, a gene encoding a polyprenyl transferase involved in the synthesis of CoQ. Biochem J 382:519-26 (2004) PMID:15153069
* Tran UC and Clarke CF. Endogenous synthesis of coenzyme Q in eukaryotes. Mitochondrion 7 Suppl:S62-71 (2007) PMID:17482885
